4'-hydroxy-rot-2'-enonate (cpd25724) in ModelSEED biochemistry

formula C23H24O7, charge 0, mass 412.0; SMILES COc1cc2c(cc1OC)[C@@H]1C(=O)c3ccc(O)c(C/C=C(\C)CO)c3O[C@@H]1CO2; InChIKey STQIAJVGXVCTSD-OIZWPPBTSA-N

Synonyms: 4'-hydroxy-rot-2'-enonic acid

MetaCyc CPD-9535

Formed in:
- rot-2'-enonate => 4'-hydroxy-rot-2'-enonate (rxn25336)
Consumed in:
- 4'-hydroxy-rot-2'-enonate => 2 H+ + 3'-hydroxyrotenone (rxn25340)
- H+ + Acceptor + 4'-hydroxy-rot-2'-enonate <=> 3'-hydroxyrotenone + Donor-H2 (rxn43850)